A compound

Properties:
Formula: C7H16O13P2
Exact mass: 370.0066
Mol weight: 370.14

Reactions:
ATP + D-glycero-beta-D-manno-Heptose 7-phosphate <=> ADP + this compound (R05646, EC 2.7.1.167)
this compound + H2O <=> D-glycero-beta-D-manno-Heptose 1-phosphate + Orthophosphate (R05647, EC 3.1.3.82)

Pathways:
O-Antigen nucleotide sugar biosynthesis (map00541)
Metabolic pathways (map01100)
Biosynthesis of nucleotide sugars (map01250)
Shigellosis (map05131)

Modules:
ADP-LDmanHep biosynthesis, sedoheptulose-7P => ADP-LDmanHep (M00064)

The compound described above: D-glycero-beta-D-manno-Heptose 1,7-bisphosphate
KEGG compound C11472

Cross-references:
PubChem: 13642
ChEBI: 4188
PDB-CCD: GMZ[PDBj]
J-GLOBAL: J2.774.645D
